Organism: Arabidopsis thaliana
Source: PlantGSEA

Genes (38):
- AK-HSDH I (aspartate kinase-homoserine dehydrogenase i)
- ASG5 (Protein kinase superfamily protein)
- AT1G19000 (Homeodomain-like superfamily protein)
- AT1G21440 (Phosphoenolpyruvate carboxylase family protein)
- AT1G56220 (Dormancy/auxin associated family protein)
- AT1G76110 (HMG (high mobility group) box protein with ARID/BRIGHT DNA-binding domain-containing protein)
- AT2G04790 (PTB domain engulfment adapter)
- AT2G21860 (violaxanthin de-epoxidase-like protein)
- AT3G18420 (Protein prenylyltransferase superfamily protein)
- AT3G62550 (Adenine nucleotide alpha hydrolases-like superfamily protein)
- AT4G26670 (Mitochondrial import inner membrane translocase subunit Tim17/Tim22/Tim23 family protein)
- AT4G30650 (Low temperature and salt responsive protein family)
- AT4G30660 (Low temperature and salt responsive protein family)
- AT4G32340 (Tetratricopeptide repeat (TPR)-like superfamily protein)
- AT5G08400 (structural maintenance of chromosomes-like protein, putative (DUF3531))
- AT5G18140 (Chaperone DnaJ-domain superfamily protein)
- AT5G19540 (thermosome subunit gamma)
- AT5G24490 (30S ribosomal protein)
- BAT5 (bile acid transporter 5)
- BCAT3 (branched-chain aminotransferase 3)
- BCAT4 (branched-chain aminotransferase4)
- CCL (CCR-like protein)
- CP29 (chloroplast RNA-binding protein 29)
- CYP83A1 (cytochrome P450, family 83, subfamily A, polypeptide 1)
- DPE1 (disproportionating enzyme)
- FMO GS-OX1 (flavin-monooxygenase glucosinolate S-oxygenase 1)
- FMO GS-OX3 (flavin-monooxygenase glucosinolate S-oxygenase 3)
- FSD2 (Fe superoxide dismutase 2)
- GSTU20 (glutathione S-transferase TAU 20)
- IIL1 (isopropyl malate isomerase large subunit 1)
- IPMI1 (isopropylmalate isomerase 1)
- IPMI2 (isopropylmalate isomerase 2)
- MAM1 (methylthioalkylmalate synthase 1)
- MEE14 (maternal effect embryo arrest 14)
- PAC (pale cress protein (PAC))
- RbcX1 (Chaperonin-like RbcX protein)
- SBE2.1 (starch branching enzyme 2.1)
- SOT18 (desulfo-glucosinolate sulfotransferase 18)

Gene list: ATIAS_0.3NETWORK_CLUSTER_11
Enriched GO terms: glycoside biosynthesis  from  Atias et al. BMC Syst Biol. 2009; 3: 86
Collection: other
